Source: MetaCyc pathway diagram

Processes:
1. DMAPP <=> IPP
   catalysed by: Fni; isopentenyl diphosphate isomerase; isopentenyl-diphosphate delta-isomerase 1 [peroxisome] (needs or is activated by Mg2+ [peroxisome]); Idi1 [cytoplasm]; Idi (needs or is activated by Mg2+, Zn2+) (inhibited by iodoacetamide, bromohydrin of isopentenyl pyrophosphate); isopentenyl-diphosphate delta-isomerase 2 [peroxisome]; isopentenyl pyrophosphate isomerase [chromoplast]
2. IPP + DMAPP <=> diphosphate + geranyl diphosphate
   catalysed by: E-farnesyl diphosphate synthase; IdsA (needs or is activated by Mn2+, Mg2+); farnesyl pyrophosphate synthase; Erg20; geranyl diphosphate synthase; IspA (needs or is activated by Mg2+) (inhibited by iodoacetamide); stellata-2,6,19-triene synthase; geranyl diphosphate synthase / myrcene synthase; ω,E,E-farnesyl diphosphate synthase / dimethylallyltranstransferase; farnesyl diphosphate synthase; GPPS (geranyl pyrophosphate synthase, small subunit, geranyl pyrophosphate synthase, large subunit) (inhibited by minodronate, alendronate, pamidronate, zoledronate, risedronate, herbicide 14A); geranylpyrophosphate synthase [chloroplast]; geranylgeranyl diphosphate synthase; geranyl diphosphate synthase (GPPS.SSU, GPPS.LSU)
3. geranyl diphosphate + IPP => diphosphate + (2Z,6E)-farnesyl diphosphate
   catalysed by: Rv1086
4. 7 IPP + (2Z,6E)-farnesyl diphosphate => mono-trans,octa-cis-decaprenyl diphosphate + 7 diphosphate
   catalysed by: UppS
5. H2O + mono-trans,octa-cis-decaprenyl diphosphate => trans,octacis-decaprenyl phosphate + phosphate + H+
   catalysed by: UppP

Pathway name: mono-trans, poly-cis decaprenyl phosphate biosynthesis

Identifier: PWY-6383
